Pathway figure: Signaling pathway of innate immunity in mosquito
Paper: Mosquito Innate Immunity. Ankit Kumar, et al. Insects. 2018 Sep;9(3):95. PMC6165528, F2

Caption: The signaling pathway of mosquito’s innate immunity. Recognition of pathogen-associated molecular patterns by pattern-recognition receptors (PRRs) activates the Toll pathway by proteolytic cleavage of spaetzle which binds to Toll receptors and triggers the signalling through adaptor proteins. This results in phosphorylation and degradation of the Cactus protein, which is an inhibitor of Rel1. Degradation of Cactus allows Rel1 to be translocated to the nucleus for the activation of transcription of genes regulated by Toll pathway. The IMD pathway is triggered by the binding of pathogens with PGRP-LC, which further triggers the signalling through IMD, FADD, and Dredd. This results in the phosphorylation of Rel2 by the activity of the Dredd protein. This step is regulated by the Caspar protein which is a negative regulator of the IMD pathway. Now Rel2 enters the nucleus to regulate the transcription of IMD-regulated genes, which are also involved in the synthesis of antimicrobial peptides. The JAK-STAT pathway is triggered by the binding of Upd with receptor proteins (Dome), leading to the activation of Hop proteins. Activated Hop proteins phosphorylate each other and STAT proteins, which are dimerized upon phosphorylation. This dimer of STAT proteins translocates to the nucleus and activates the transcription of JAK-STAT regulated genes, some of which are involved in the synthesis of antimicrobial peptides. PIAS is a negative regulator of dimerized STAT proteins inside the nucleus, and over-expression of PIAS inhibits JAK-STAT signalling pathway. Melanization is triggered by the activity of hemocytes, which is induced by the recognition of pathogens by PRRs. This results in the cleavage of prophenoloxidases (ProPO) by the activity of serine proteases (SPs), to form phenoloxidases (PO). Here, the activity of serine proteases is negatively regulated by serpins. Activated phenoloxidases trigger a series of reactions initiated in the presence of Tyrosine, ultimately leading to the melanization of invading pathogens.
